EC 4.1.2 (BRENDA)
KEGG pathways: Glycine, serine and threonine metabolism; Lysine degradation; Microbial metabolism in diverse environments; Polycyclic aromatic hydrocarbon degradation; Sphingolipid metabolism; Tyrosine metabolism
BRENDA pathways: sphingosine metabolism
MetaCyc pathways: sphingosine and sphingosine-1-phosphate metabolism; taxiphyllin bioactivation; triethylamine degradation